Caption: A. Protease pathways for neuropeptide biosynthesis. Pro-neuropeptides undergo proteolytic processing at dibasic residue cleavage sites by dual cysteine and serine subtilisin-like protease pathways. The cathepsin L cysteine protease cleavages pro-neuropeptides at paired basic residues. Resultant peptide intermediates require removal of N-terminal basic residues by aminopeptidase B or cathepsin H, and removal of C-terminal basic residues by carboxypeptidase E (CPE). The human-specific cathepsin V cysteine protease functions only in human cells for neuropeptide production, because the cathepsin V gene is present only in the human genome (and not in the genome of other species of organisms). The serine protease pathway consists of the pro-protein convertases (PC) PC1/3 and PC2 that cleave at paired basic residues. Resultant peptide intermediates then require removal of C-terminal basic residues by CPE.B. Pro-neuropeptide structures. Schematic illustration of the opioid pro-neuropeptide precursors are shown for proenkephalin (PENK), prodynorphin (PDYN), and proopiomelanocortin (POMC), as well as the precursors of neuropeptide Y (NPY), cholecystokinin (CCK), and galanin (GAL). Mature neuropeptides are indicated in colored areas within the pro-neuropeptides. Neuropeptides within the precursors are typically flanked by paired basic residues (Lys-Arg (KR), Lys-Lys(KK), Arg-Lys (RK), and Arg-Arg (RR)), and occasionally at monobasic Arg sites, that are recognized and cleaved by processing proteases to generate mature neuropeptides.
Paper: Diversity of Neuropeptide Cell-Cell Signaling Molecules Generated by Proteolytic Processing Revealed by Neuropeptidomics Mass Spectrometry. Vivian Hook, et al. J Am Soc Mass Spectrom. ;29(5):807-816. PMC5946320, F2
Pathway figure: Diversity of Neuropeptide Cell-Cell Signaling Molecules Generated by Proteolytic Processing Revealed by Neuropeptidomics Mass Spectrometry
